Carprofen Action Pathway
Source: PathBank, through Pathway Commons. Organism: Homo sapiens.
Genes (29): AKR1C3, ALOX12, ALOX12B, ALOX15, ALOX15B, ALOX5, CBR1, CYP2B6, CYP2C8, CYP2E1, CYP2J2, CYP2U1, CYP4A11, CYP4F2, CYP4F3, CYP4F8, EPHX2, GGT1, GPX1, LTA4H, LTC4S, PLA2G4B, PRXL2B, PTGDS, PTGES, PTGIS, PTGS1, PTGS2, TBXAS1
Small molecules (65): (5Z,11Z,14Z)-8,9-dihydroxyicosatrienoic acid; (5Z,8Z,11Z)-14,15-dihydroxyicosatrienoic acid; (5Z,8Z,14Z)-11,12-dihydroxyicosatrienoic acid; 1-myristoyl-sn-glycero-3-phosphocholine; 11,12,15-THETA; 11,12-EET; 11,14,15-trihydroxy-(5Z,8Z,12E)-icosatrienoic acid; 11-dehydro-thromboxane B2; 11-epi-prostaglandin F2alpha; 11H-14,15-EETA; 12(R)-HETE; 12(R)-HPETE; 12(S)-HETE; 12(S)-HPETE; 12-dehydro-leukotriene B4; 12-oxo-ETE; 13,14-dihydro-Delta(12)-prostaglandin J2; 14,15-EET; 15(S)-HETE; 15(S)-HPETE; 15-deoxy-Delta(12,14)-prostaglandin J2; 15H-11,12-EETA; 16(R)-HETE; 19(S)-HETE; 2,3-dinor-8-epi-prostaglandin F1alpha; 2,3-dinor-8-epi-prostaglandin F2alpha; 20-HETE; 20-hydroxy-20-oxoleukotriene B4; 20-hydroxy-leukotriene B4; 5(S)-HETE; 5,6-DHET; 5,6-EET; 5,6-Ep-15S-HETE; 5-HPETE; 5-oxo-ETE; 6-oxoprostaglandin E1; 6-oxoprostaglandin F1alpha; 8(S)-HETE; 8(S)-HPETE; 8,9-EET; 8beta-prostane; L-glutamic acid; Lecithin; PC(14:0/20:4(5Z,8Z,11Z,14Z)); arachidonic acid; dioxygen; glutathione; glutathione disulfide; leukotriene A4; leukotriene B4; leukotriene C4; leukotriene D4; prostaglandin A2; prostaglandin B2; prostaglandin C2; prostaglandin D2; prostaglandin E2; prostaglandin F2alpha; prostaglandin G2; prostaglandin H2; prostaglandin I2; prostaglandin J2; thromboxane A2; thromboxane B2; water
Pathway Commons derived these pairs by rule from the database's reactions. Any PMIDs belong to those reactions, and may not test the pair.

Binary relations derived from the pathway's reactions:
ALOX15 catalyses a step that precedes the step catalysed by GPX1 [PMID 1662607, 2217179, 2318885, 2377602, 2501828, 6816802 and 6 more].
ALOX5 catalyses a step that precedes the step catalysed by GPX1 [PMID 3006030, 3118366, 3164719, 6816802, 8428933, 10549853 and 3 more]; LTA4H [PMID 1897988, 2995393, 3006030, 3118366, 3164719, 6322165 and 13 more].
PLA2G4B catalyses a step that precedes the step catalysed by ALOX12, ALOX15, ALOX15B, ALOX5.
PTGDS catalyses a step that precedes the step catalysed by AKR1C3 [PMID 8093029].
PTGS1 catalyses a step that precedes the step catalysed by PTGES [PMID 1907252, 10922363, 11847219, 14511332]; PTGIS [PMID 1380156, 1907252, 2120373, 2491846, 4514999, 7947975 and 4 more]; PTGS2 [PMID 1380156, 4514999, 4521806, 4776443, 7947975, 9139685 and 9 more]; TBXAS1 [PMID 945611, 1380156, 1907252, 4514999, 7925341, 7947975 and 4 more].
PTGS2 catalyses a step that precedes the step catalysed by PTGES [PMID 1907252, 10922363, 11847219, 14511332, 16373578]; PTGIS [PMID 1380156, 1907252, 2120373, 2491846, 4514999, 7947975 and 5 more]; PTGS1 [PMID 1380156, 4514999, 4521806, 4776443, 7947975, 9139685]; TBXAS1 [PMID 945611, 1380156, 4514999, 7925341, 7947975, 9139685 and 4 more].
5-HPETE is consumed under control of ALOX5, GPX1.
Each of Lecithin, PC(14:0/20:4(5Z,8Z,11Z,14Z)), 1-myristoyl-sn-glycero-3-phosphocholine is consumed under control of PLA2G4B.
11,12-EET is consumed under control of EPHX2.
dioxygen is consumed under control of CYP2U1, CYP4A11, CYP4F8.
prostaglandin E2 is consumed under control of CBR1 [PMID 7005231, 18493841].
prostaglandin H2 is consumed under control of PRXL2B [PMID 18006499, 20950588]; PTGDS [PMID 20667974]; PTGES [PMID 10922363, 12835322, 18682561]; PTGIS [PMID 15115769, 17641676]; TBXAS1 [PMID 7925341, 11297515, 11465543, 18264100].
prostaglandin D2 is consumed under control of AKR1C3 [PMID 3862115, 15047184, 19010312, 19997560, 20036328].
15(S)-HPETE is consumed under control of CYP2C8; GPX1 [PMID 2501828].
leukotriene B4 is consumed under control of CYP4F2 [PMID 9539102, 9799565].
leukotriene A4 is consumed under control of LTA4H [PMID 2995393, 6490615]; LTC4S [PMID 7937884, 8052639].
arachidonic acid is consumed under control of ALOX12B [PMID 30258081]; ALOX12 [PMID 17027136]; ALOX15B, CYP2E1, CYP2J2, CYP2U1, CYP4F8, PLA2G4B; ALOX15 [PMID 8305483, 23872364]; ALOX5 [PMID 18295198, 18951527, 30258081]; CYP2B6, CYP2C8 [PMID 12675279]; CYP4A11, CYP4F3 [PMID 30259074]; PTGS1 [PMID 9266823, 10718109, 12538810, 12545150, 16141368, 20933508]; PTGS2 [PMID 8621535, 9266823, 10718109, 12538810, 18297109, 21857970 and 1 more].
glutathione is consumed under control of GPX1 [PMID 10833429, 10919671, 12398934, 12829378, 23152058, 25047527]; LTC4S.
leukotriene C4 is consumed under control of GGT1 [PMID 6122208, 21447318].
prostaglandin G2 is consumed under control of PTGS1, PTGS2 [PMID 1380156, 4514999, 7947975, 9139685].
Each of 11H-14,15-EETA, 15H-11,12-EETA is consumed under control of CYP2C8.
Each of 14,15-EET, 5,6-EET, 8,9-EET is consumed under control of EPHX2 [PMID 12468260, 15096040].
5-HPETE is used to produce 5(S)-HETE, glutathione disulfide, leukotriene A4.
Each of Lecithin, PC(14:0/20:4(5Z,8Z,11Z,14Z)) is used to produce 1-myristoyl-sn-glycero-3-phosphocholine, arachidonic acid.
11,12-EET is used to produce (5Z,8Z,14Z)-11,12-dihydroxyicosatrienoic acid.
dioxygen is used to produce 20-HETE, water.
prostaglandin E2 is used to produce prostaglandin F2alpha [PMID 7005231, 18493841]; prostaglandin A2 [PMID 2717650, 5903721].
prostaglandin I2 is used to produce 6-oxoprostaglandin F1alpha [PMID 15115769].
prostaglandin H2 is used to produce prostaglandin E2 [PMID 10922363, 12835322, 18682561]; prostaglandin I2 [PMID 15115769, 17641676]; prostaglandin F2alpha [PMID 10622721, 14979715, 16475787, 18006499, 20950588]; prostaglandin D2 [PMID 11672424, 12627223, 20667974]; thromboxane A2 [PMID 7925341, 11465543].
prostaglandin D2 is used to produce prostaglandin J2 [PMID 11907120]; 11-epi-prostaglandin F2alpha [PMID 3862115, 15047184].
12(S)-HPETE is used to produce 12(S)-HETE [PMID 6816802, 8428933, 11115402]; 12-oxo-ETE.
thromboxane A2 is used to produce thromboxane B2 [PMID 1059088, 11297515].
15(S)-HPETE is used to produce 15(S)-HETE [PMID 2501828]; 11H-14,15-EETA, 15H-11,12-EETA, 5,6-Ep-15S-HETE, glutathione disulfide.
20-hydroxy-leukotriene B4 is used to produce 20-hydroxy-20-oxoleukotriene B4.
leukotriene B4 is used to produce 20-hydroxy-leukotriene B4 [PMID 9539102, 9799565]; 12-dehydro-leukotriene B4 [PMID 8394361, 8576264, 9461497].
leukotriene A4 is used to produce leukotriene B4 [PMID 2995393, 6490615]; leukotriene C4 [PMID 7937884, 8052639].
arachidonic acid is used to produce 11,12-EET, 12(R)-HPETE, 12(S)-HPETE, 14,15-EET, 15(S)-HPETE, 16(R)-HETE, 19(S)-HETE, 20-HETE, 5,6-EET, 5-HPETE, 8(S)-HPETE, 8,9-EET, 8beta-prostane, Lecithin, PC(14:0/20:4(5Z,8Z,11Z,14Z)), prostaglandin G2, water.
glutathione is used to produce 15(S)-HETE, 5(S)-HETE, glutathione disulfide, leukotriene C4.
leukotriene C4 is used to produce L-glutamic acid; leukotriene D4 [PMID 6122208, 21447318].
prostaglandin J2 is used to produce 13,14-dihydro-Delta(12)-prostaglandin J2 [PMID 11907120].
prostaglandin C2 is used to produce prostaglandin B2 [PMID 234423, 11301410].
prostaglandin G2 is used to produce prostaglandin H2 [PMID 1380156, 4514999, 7947975, 9139685].
prostaglandin A2 is used to produce prostaglandin C2 [PMID 234423, 11301410].
13,14-dihydro-Delta(12)-prostaglandin J2 is used to produce 15-deoxy-Delta(12,14)-prostaglandin J2 [PMID 11907120].
6-oxoprostaglandin F1alpha is used to produce 6-oxoprostaglandin E1.
5(S)-HETE is used to produce 5-oxo-ETE [PMID 1326548].
thromboxane B2 is used to produce 11-dehydro-thromboxane B2 [PMID 3461463, 3823488, 8200461].
8beta-prostane is used to produce 2,3-dinor-8-epi-prostaglandin F1alpha, 2,3-dinor-8-epi-prostaglandin F2alpha.
11H-14,15-EETA is used to produce 11,14,15-trihydroxy-(5Z,8Z,12E)-icosatrienoic acid.
12(R)-HPETE is used to produce 12(R)-HETE [PMID 6816802, 8428933, 11115402].
14,15-EET is used to produce (5Z,8Z,11Z)-14,15-dihydroxyicosatrienoic acid [PMID 12468260, 15096040].
15H-11,12-EETA is used to produce 11,12,15-THETA.
5,6-EET is used to produce 5,6-DHET [PMID 12468260, 15096040].
8(S)-HPETE is used to produce 8(S)-HETE.
8,9-EET is used to produce (5Z,11Z,14Z)-8,9-dihydroxyicosatrienoic acid [PMID 12468260, 15096040].
5,6-Ep-15S-HETE is used to produce leukotriene A4.
1-myristoyl-sn-glycero-3-phosphocholine is used to produce Lecithin, PC(14:0/20:4(5Z,8Z,11Z,14Z)).
AKR1C3 controls production of 11-epi-prostaglandin F2alpha [PMID 3862115, 15047184].
ALOX12 controls production of 12(S)-HPETE [PMID 2217179, 2318885, 2377602, 8334154].
ALOX12B controls production of 12(R)-HPETE [PMID 9618483].
ALOX15 controls production of 15(S)-HPETE [PMID 1662607, 8334154, 11839751, 17662651, 18570379].
ALOX15B controls production of 8(S)-HPETE.
ALOX5 controls production of 5-HPETE; leukotriene A4 [PMID 3006030, 3118366, 3164719].
CBR1 controls production of prostaglandin F2alpha [PMID 7005231, 18493841].
CYP2B6 controls production of 11,12-EET [PMID 8651708]; 14,15-EET, 5,6-EET, 8,9-EET [PMID 8631948, 8651708, 8913342, 11451964].
CYP2C8 controls production of 11,12,15-THETA, 11,14,15-trihydroxy-(5Z,8Z,12E)-icosatrienoic acid, 11H-14,15-EETA, 15H-11,12-EETA, 16(R)-HETE.
Each of CYP2E1, CYP2J2 controls production of 19(S)-HETE.
CYP2U1 controls production of 19(S)-HETE, water; 20-HETE [PMID 9618440, 12432928, 14660610, 15258110, 15611369].
CYP4A11 controls production of water; 20-HETE [PMID 9618440, 12432928, 14660610, 15258110, 15611369, 30259074].
CYP4F2 controls production of 20-hydroxy-leukotriene B4 [PMID 9539102, 9799565].
CYP4F3 controls production of 20-HETE [PMID 30259074].
CYP4F8 controls production of 20-HETE, water.
EPHX2 controls production of (5Z,11Z,14Z)-8,9-dihydroxyicosatrienoic acid, (5Z,8Z,11Z)-14,15-dihydroxyicosatrienoic acid, (5Z,8Z,14Z)-11,12-dihydroxyicosatrienoic acid, 5,6-DHET [PMID 12468260, 15096040].
GGT1 controls production of L-glutamic acid; leukotriene D4 [PMID 6122208, 21447318].
GPX1 controls production of 15(S)-HETE [PMID 2501828]; glutathione disulfide; 5(S)-HETE [PMID 6816802, 8428933, 10549853, 11115402].
LTA4H controls production of leukotriene B4 [PMID 2827578, 2995393, 6490615, 17371808, 20840853].
LTC4S controls production of leukotriene C4 [PMID 7937884, 8052639, 10666225].
PLA2G4B controls production of 1-myristoyl-sn-glycero-3-phosphocholine, Lecithin, PC(14:0/20:4(5Z,8Z,11Z,14Z)), arachidonic acid.
PRXL2B controls production of prostaglandin F2alpha [PMID 18006499, 20950588].
PTGDS controls production of prostaglandin D2 [PMID 20667974].
PTGES controls production of prostaglandin E2 [PMID 10922363, 12835322, 17369862, 18682561, 19428335, 20042640].
PTGIS controls production of prostaglandin I2 [PMID 15115769, 17641676].
Each of PTGS1, PTGS2 controls production of prostaglandin H2 [PMID 1380156, 4514999, 7947975, 9139685]; prostaglandin G2 [PMID 4521806, 4776443].
TBXAS1 controls production of thromboxane A2 [PMID 7925341, 11465543].
Each of 5-HPETE, 15(S)-HPETE, leukotriene A4 reacts with glutathione.
dioxygen reacts with arachidonic acid.
arachidonic acid reacts with 1-myristoyl-sn-glycero-3-phosphocholine.